PltM, Flavin-dependent halogenase (MITE MITE0000527; uniprot Q9X3Q8, genpept AAD24882.1)

Organism: Pseudomonas protegens Pf-5
Cluster: pyoluteorin (MIBiG BGC0000127)
Cofactors: FAD, NAD, NADP
PltM is involved pyoluteorin biosynthesis pathway. It is a bona fide phenol-halogenase with an extraordinary substrate and halide scope, which does not accept tryptophan. Dihalogenation of substrates is much more likely. Nonproduct: Fluorinated product. Auxiliary enzyme flavin reductase not in genecluster.

Reaction 1: halogenation. Iodination of various 1,3-diphenols. Non-substrates: carboxylic acid derivatives
  c1c(/C=C/c2cc(O)cc(O)c2)ccc(O)c1 => c1c(/C=C/c2cc(O)c(I)c(O)c2)ccc(O)c1 (Iodinates reservatrol.) [intermediate]
  reaction SMARTS: [#6:1]1:[#6:7](-[#8:8]):[#6:6]:[#6:4](-[#8:5]):[#6:3]:[#6:2]:1>>[#6:1]1:[#6:7](-[#8:8]):[#6:6](-I):[#6:4](-[#8:5]):[#6:3]:[#6:2]:1
  evidence: Heterologous expression, In vitro assay; doi:10.1038/s41467-019-09215-9
Reaction 2: halogenation. Single chlorination of phloroglucinol
  Oc1cc(O)cc(O)c1 => Oc1cc(O)c(Cl)c(O)c1 (Chlorinates phloroglucinol to 2-chlorophloroglucinol) [intermediate]
  reaction SMARTS: [#6:1]1:[#6:6](-[#8:7]):[#6:5]:[#6:4](-[#8:8]):[#6:3]:[#6:2]:1-[#8:9]>>[#6:5]1(-[Cl]):[#6:6](-[#8:7]):[#6:1]:[#6:2](-[#8:9]):[#6:3]:[#6:4]:1-[#8:8]
  evidence: Heterologous expression, In vitro assay; doi:10.1038/s41467-019-09215-9
Reaction 3: halogenation. Dichlorination of phloroglucinol
  Oc1cc(O)cc(O)c1 => Oc1cc(O)c(Cl)c(O)c1Cl (Chlorinates phloroglucinol to 2,4-dichlorophloroglucinol) [intermediate]
  reaction SMARTS: [#6:1]1:[#6:6](-[#8:7]):[#6:5]:[#6:4](-[#8:8]):[#6:3]:[#6:2]:1-[#8:9]>>[#6:5]1(-[Cl]):[#6:6](-[#8:7]):[#6:1]:[#6:2](-[#8:9]):[#6:3](-[Cl]):[#6:4]:1-[#8:8]
  evidence: Heterologous expression; doi:10.1038/s41467-019-09215-9
Reaction 4: halogenation. Single bromination of phloroglucinol
  Oc1cc(O)cc(O)c1 => Oc1cc(O)c(Br)c(O)c1 (Brominates phloroglucinol to 2-bromophloroglucinol) [intermediate]
  reaction SMARTS: [#6:1]1:[#6:6](-[#8:7]):[#6:5]:[#6:4](-[#8:8]):[#6:3]:[#6:2]:1-[#8:9]>>[#6:5]1(-Br):[#6:6](-[#8:7]):[#6:1]:[#6:2](-[#8:9]):[#6:3]:[#6:4]:1-[#8:8]
  evidence: Heterologous expression, In vitro assay; doi:10.1038/s41467-019-09215-9
Reaction 5: halogenation. Single iodination of phloroglucinol
  Oc1cc(O)cc(O)c1 => Oc1cc(O)c(I)c(O)c1 (Iodinates phloroglucinol to 2-iodophloroglucinol) [intermediate]
  reaction SMARTS: [#6:1]1:[#6:6](-[#8:7]):[#6:5]:[#6:4](-[#8:8]):[#6:3]:[#6:2]:1-[#8:9]>>[#6:5]1(-I):[#6:6](-[#8:7]):[#6:1]:[#6:2](-[#8:9]):[#6:3]:[#6:4]:1-[#8:8]
  evidence: Heterologous expression, In vitro assay; doi:10.1038/s41467-019-09215-9
Reaction 6: halogenation. Diiodination of phloroglucinol
  Oc1cc(O)cc(O)c1 => Oc1cc(O)c(I)c(O)c1I (Iodinates phloroglucinol to 2,4-iodophloroglucinol) [intermediate]
  reaction SMARTS: [#6:1]1:[#6:6](-[#8:7]):[#6:5]:[#6:4](-[#8:8]):[#6:3]:[#6:2]:1-[#8:9]>>[#6:5]1(-I):[#6:6](-[#8:7]):[#6:1]:[#6:2](-[#8:9]):[#6:3](-I):[#6:4]:1-[#8:8]
  evidence: Heterologous expression, In vitro assay; doi:10.1038/s41467-019-09215-9
Reaction 7: halogenation. Single Chlorination of resveratrol
  Oc1ccc(/C=C/c2cc(O)cc(O)c2)cc1 => Oc1ccc(/C=C/c2cc(O)c(Cl)c(O)c2)cc1 (Chlorinates resveratrol) [intermediate]
  reaction SMARTS: [#6:1]1:[#6:6](-[#6:7]=[#6:8]-[#6:9]2:[#6:14]:[#6:13](-[#8:15]):[#6:12]:[#6:11](-[#8:16]):[#6:10]:2):[#6:5]:[#6:4]:[#6:3](-[#8:17]):[#6:2]:1>>[#6:1]1:[#6:6](-[#6:7]=[#6:8]-[#6:9]2:[#6:14]:[#6:13](-[#8:15]):[#6:12](-[Cl]):[#6:11](-[#8:16]):[#6:10]:2):[#6:5]:[#6:4]:[#6:3](-[#8:17]):[#6:2]:1
  evidence: Heterologous expression, In vitro assay; doi:10.1038/s41467-019-09215-9
Reaction 8: halogenation. Dichlorination of resorcinol
  Oc1cccc(O)c1 => Oc1cc(O)c(Cl)cc1Cl (Chlorinates resorcinol to 4,6-dichlororesorcinol) [intermediate]
  reaction SMARTS: [#6:1]1:[#6:5]:[#6:6]:[#6:4](-[#8:8]):[#6:2]:[#6:3]:1-[#8:7]>>[#6:6]1(-[Cl]):[#6:5]:[#6:1](-[Cl]):[#6:3](-[#8:7]):[#6:2]:[#6:4]:1-[#8:8]
  evidence: Heterologous expression, In vitro assay; doi:10.1038/s41467-019-09215-9
Reaction 9: halogenation. Dibromination of resorcinol
  Oc1cccc(O)c1 => Oc1cc(O)c(Br)cc1Br (Brominates resorcinol to 4,6-bromoresorcinol) [intermediate]
  reaction SMARTS: [#6:1]1:[#6:5]:[#6:6]:[#6:4](-[#8:8]):[#6:2]:[#6:3]:1-[#8:7]>>[#6:6]1(-Br):[#6:5]:[#6:1](-Br):[#6:3](-[#8:7]):[#6:2]:[#6:4]:1-[#8:8]
  evidence: Heterologous expression, In vitro assay; doi:10.1038/s41467-019-09215-9
Reaction 10: halogenation. Dichlorination of 2-chlororesorcinol
  Oc1cccc(O)c1Cl => Oc1c(Cl)cc(Cl)c(O)c1Cl (Chlorinates 2-chlororesorcinol to 2,4,6-dichlororesorcinol) [intermediate]
  reaction SMARTS: [#6:1]1:[#6:5]:[#6:6]:[#6:4](-[#8:8]):[#6:2](-[Cl]):[#6:3]:1-[#8:7]>>[#6:6]1(-[Cl]):[#6:5]:[#6:1](-[Cl]):[#6:3](-[#8:7]):[#6:2](-[Cl]):[#6:4]:1-[#8:8]
  evidence: Heterologous expression, In vitro assay; doi:10.1038/s41467-019-09215-9
Reaction 11: halogenation. Dichlorination of 3,5-dihydroxybenzyl alcohol
  OCc1cc(O)cc(O)c1 => OCc1c(Cl)c(O)cc(O)c1Cl (Chlorinates 3,5-Dihydroxybenzyl alcohol to 2,6-dichloro-3,5-dihydroxybenzyl alcohol) [intermediate]
  reaction SMARTS: [#6:1]1:[#6:5](-[#6]-[#8]):[#6:6]:[#6:4](-[#8:8]):[#6:2]:[#6:3]:1-[#8:7]>>[#6:1]1(-[Cl]):[#6:5](-[#6]-[#8]):[#6:6](-[Cl]):[#6:4](-[#8:8]):[#6:2]:[#6:3]:1-[#8:7]
  evidence: Heterologous expression, In vitro assay; doi:10.1038/s41467-019-09215-9
Reaction 12: halogenation. Dichlorination of phloroacetophenone
  CC(=O)c1c(O)cc(O)cc1O => CC(=O)c1c(O)c(Cl)c(O)c(Cl)c1O (Dichlorination of phloroacetophenone to 3,5-chloro-phloroacetophenon) [intermediate]
  reaction SMARTS: [#6:1]1:[#6:5](-[#8:9]):[#6:6]:[#6:4](-[#8:8]):[#6:2](-[#6:10](=[#8:12])-[#6:11]):[#6:3]:1-[#8:7]>>[#6:6]1(-[Cl]):[#6:5](-[#8:9]):[#6:1](-[Cl]):[#6:3](-[#8:7]):[#6:2](-[#6:10](=[#8:12])-[#6:11]):[#6:4]:1-[#8:8]
  evidence: Heterologous expression, In vitro assay; doi:10.1038/s41467-019-09215-9
Reaction 13: halogenation. Dichlorination of 3-aminophenol
  Nc1cccc(O)c1 => Nc1cc(O)c(Cl)cc1Cl (Chlorinates 3-aminophenol to 4,6-chloro-3-aminophenol) [intermediate]
  reaction SMARTS: [#6:1]1:[#6:5]:[#6:6]:[#6:4](-[#7:8]):[#6:2]:[#6:3]:1-[#8:7]>>[#6:1]1(-[Cl]):[#6:5]:[#6:6](-[Cl]):[#6:4](-[#7:8]):[#6:2]:[#6:3]:1-[#8:7]
  evidence: Heterologous expression, In vitro assay; doi:10.1038/s41467-019-09215-9

References: doi:10.1038/s41467-019-09215-9